Proposed signaling pathway of tetramethylpyrazine (TMPZ) in protecting against acute pancreatitis through inhibition of pyroptosis via the NRF2 pathway
Tetramethylpyrazine alleviates acute pancreatitis inflammation by inhibiting pyroptosis via the NRF2 pathway. Huangen Li, et al. Front Pharmacol. 2025;16(NA). PMC12055549, F0

Proposed signaling pathway of tetramethylpyrazine (TMPZ) in protecting against acute pancreatitis through inhibition of pyroptosis via the NRF2 pathway. (1) AP cell model was established by treating AR42J cells with 100 nM cerulein for 24 h; (2) TMPZ promoted translocation of NRF2 protein from the cytoplasm to the nucleus and activated HO-1 protein expression; (3) NRF2 siRNA inhibited the effect of TMPZ; (4) TMPZ reduced pyroptosis in AP cells by modulating levels of IL-1β, IL-18, and expression of NLRP3, caspase-1, ASC, and GSDMD at both mRNA and protein levels

Automatic matches of the figure's words to Homo sapiens gene names (unchecked): SAMD9L, NLRP3, GSDMD
